# 6alpha-Hydroxycampestanol
KEGG compound C15788

[Properties]
  Formula: C28H50O2
  Exact mass: 418.3811
  Mol weight: 418.69

[Reactions]
  Campestanol + Oxygen + Reduced acceptor <=> 6alpha-Hydroxycampestanol + H2O + Acceptor (R07467)
  6alpha-Hydroxycampestanol <=> 6-Oxocampestanol (R07468)

[Pathways]
  Brassinosteroid biosynthesis (map00905)
  Biosynthesis of secondary metabolites (map01110)

[Classification]
  Lipids > ST  Sterol lipids > ST01 Sterols > ST0103 Ergosterols and C24-methyl derivatives

[Cross-references]
  PubChem: 47205113
  LIPIDMAPS: LMST01030134
  J-GLOBAL: J678.297C
